Pathway: pyruvate fermentation to lactate
Organism: Enterococcus faecalis (strain ATCC 700802 / V583)

Class: Fermentation

Sub-pathway: (S)-lactate from pyruvate
Step 1 of 1: L-lactate dehydrogenase 1, gene ldh1 (EF_0255), UniProt Q839C1, EC 1.1.1.27
  (S)-lactate + NAD(+) = pyruvate + NADH + H(+) [RHEA:23444]
  Regulation: Allosterically activated by fructose 1,6-bisphosphate (FBP).
  Location: Cytoplasm
  Function: Catalyzes the conversion of lactate to pyruvate.
  Evidence for the pathway: by sequence model
Step 1 of 1: L-lactate dehydrogenase 2, gene ldh2 (EF_0641), UniProt Q838C9, EC 1.1.1.27
  (S)-lactate + NAD(+) = pyruvate + NADH + H(+) [RHEA:23444]
  Regulation: Allosterically activated by fructose 1,6-bisphosphate (FBP).
  Location: Cytoplasm
  Function: Catalyzes the conversion of lactate to pyruvate.
  Evidence for the pathway: by sequence model
